Possible Homo sapiens genes, matched automatically to the figure's text: JAK2, TYK2, IL6, STAT5B, STAT6, IL6R, JAK3, JAK1, STAT2, STAT5A, STAT4, STAT3, STAT1, SOCS3

Caption: Proposed mechanisms of IL-6 and its receptor signaling pathway in SOCS-3 induction in cells with or without IL-6R. A, Cells have both IL-6R and gp130 receptors such as in leukocytes. IL-6 binds to IL-6R on the cell membrane and forms a receptor complex with gp130. The binding process induces receptor dimerization and Janus kinase (JAK) phosphorylation of the signal transducing subunit gp130. Phosphorylated JAK further induces STAT3 phosphorylation, and dimeric STAT3 migrates to the nucleus, where it recognizes specific elements in the promoter of SOCS-3 gene and induces SOCS-3 expression. Once induced, SOCS-3 acts back on the JAK/STAT pathway to inhibit signal transduction, attenuate cytokine-activated signal transduction pathway, and suppress cytokine generation and cytokine-induced inflammatory responses. B, Cells have gp130, but not IL-6R, such as in endothelial cells. In the extracellular compartment such as in the blood circulation, IL-6 cannot directly bind to gp130 on the cell membrane. Instead, IL-6 binds sIL-6R and forms receptor/ligand complex, sIL-6R/IL-6. The complex could then bind to gp130 on the cell membrane and induce gp130 phosphorylation and SOCS-3 induction. Therefore, sIL-6R is considered as an agonist to IL-6 and plays a critical role in IL-6–induced gp130 activation, and the integrity of the cell membrane gp130 receptor is critical for signal transduction and SOCS-3 induction. C, Proposed mechanism of reduced antiinflammatory activity in vascular endothelial cells in preeclampsia (PE): a condition of increased sgp130 levels, increased ratio of sgp130/sIL-6R/IL-6, and decreased membrane gp130 receptor expression in cells without IL-6R. In this condition, sgp130 binds to sIL-6R/IL-6 and forms a double-receptor complex, sgp130/sIL-6R/IL-6, which prevents sIL-6R/IL-6 binding to membrane receptor gp130. Reduced membrane gp130 receptor expression then leads to less receptor binding activity. As a result, the JAK/STAT pathway signaling and SOCS-3 induction would be significantly impaired. Consequently, endogenous antiinflammatory SOCS-3 activity would be reduced, which possibly is the case of vascular endothelial cells in preeclampsia.
Paper: Elevated Maternal Soluble Gp130 and IL-6 Levels and Reduced Gp130 and SOCS-3 Expressions in Women Complicated With Preeclampsia. Yuping Wang, et al. Hypertension. ;57(2):336-342. PMC3062273, F3
Pathway figure: Proposed mechanisms of IL-6 and its receptor signaling pathway in SOCS-3 induction in cells with or without IL-6R
